# C1c-C8x:C6a-*:C1c+N1a-C8y+N5x; C1c-C8y:O1a+*-*+C8y:C1b+C1c-C1b+C8x; N1a-N5x:*-C8y:C1c-C8x
KEGG reaction class RC00621 (atom-type changes at the reaction centre, the different atoms and the matched atoms)

[Substrate-product pairs]
* Pyridoxine / 4-Hydroxy-L-threonine

[Reactions]
* Pyridoxine <=> 1-Deoxy-D-xylulose + 4-Hydroxy-L-threonine (R01913)

[Pathways]
* Vitamin B6 metabolism (rn00750)
